A compound

Properties:
- Formula: C28H31N2O3. Cl
- Exact mass: 478.2023
- Mol weight: 479.01

The compound described above: Rhodamine B
KEGG compound C19517

Cross-references:
- CAS: 81-88-9
- PubChem: 124490189
